Ets2 (MGI:MGI:95456)
GO-CAM causal activity model. Organism: Mus musculus.

Annotated activities:
- Ets2 has RNA polymerase II transcription regulatory region sequence-specific DNA binding [PMID 20176728]
- Ets2 acts causally upstream of or within mesoderm development [PMID 23552073]
- Ets2 acts causally upstream of or within primitive streak formation [PMID 23552073]
- Ets2 acts causally upstream of or within ectodermal cell fate commitment (occurs in extraembryonic ectoderm) [PMID 25446535]
- Ets2 has sequence-specific DNA binding [PMID 1409581]